Organism: Homo sapiens
Modification: phosphorylation

Substrates and sites (the sources may list a subunit or partner of the modifying enzyme):
1. CCDC88C: Tyr2025 [PhosphoSite]
2. [this protein]: Tyr572 [KEA, PhosphoSite, Reactome, phosphoELM; PMID 11818394]; Tyr574 [KEA, PhosphoSite, Reactome, phosphoELM; PMID 11818394]; Tyr720 [KEA, Reactome; PMID 11818394]; Tyr731 [KEA, Reactome; PMID 11818394]; Tyr742 [KEA, Reactome; PMID 11818394]; Tyr754 [HPRD, KEA, PhosphoSite, Reactome, phosphoELM; PMID 7523122]; Tyr762 [BEL-Large-Corpus, HPRD, KEA, PhosphoSite, Reactome, SIGNOR, phosphoELM; PMID 9546424]; Tyr988 [HPRD, KEA, PhosphoSite, Reactome, SIGNOR, phosphoELM; PMID 10837138, 7535778, 11818394]; Tyr1018 [HPRD, KEA, PhosphoSite, Reactome, SIGNOR, phosphoELM; PMID 7535778, 11818394]
3. PDGFRB: Tyr751 [HPRD, KEA, PhosphoSite, phosphoELM; PMID 8195171]; Tyr857 [HPRD, KEA, PhosphoSite, phosphoELM; PMID 10821867, 2550144]
4. PLCG1: Tyr771 [KEA; PMID 12601080, 15144186, 15592455, 16038803, 1689310, 1708307, 7682059, 8657103]; Tyr783 [KEA, NCI-PID; PMID 12601080, 16038803, 16126727, 16153436, 1689310, 1708307, 7682059, 8657103, 8885868, 7535778]; Tyr1253 [KEA, NCI-PID; PMID 12601080, 15144186, 1689310, 17081983, 1708307, 7682059, 8885868, 7535778]; Tyr1254 [KEA; PMID 12601080, 15144186, 1689310, 17081983, 1708307, 7682059, 8885868]
5. PTK2: Tyr194 [SIGNOR; PMID 20802513]
6. RASA1: Tyr283 [KEA; PMID 1850098]; Tyr460 [HPRD, KEA, PhosphoSite, phosphoELM; PMID 1850098]
7. SH2B1: Tyr439 [phosphoELM]
8. SHC1: Tyr427 [KEA; PMID 10482988, 10764799, 10816433, 10896916, 10921922, 11075717, 12237775, 12522270, 15592455, 8610109, 8702728, 9121430, 9446569, 9685404, 9710204, 9741627, 9927207]
9. SRC: Tyr419 [HPRD, KEA, PhosphoSite, SIGNOR, Sparser, phosphoELM; PMID 11278940, 11804588, 14661060, 15489898, 17081983, 6273838, 7578094, 9988270, 15845350]

Enzyme: PDGFRA
Protein name: Platelet-derived growth factor receptor alpha